Cell type: Root endodermis, tissue not stated
Species: Oryza sativa
Database: GreenCells
Tissue: tissue not stated

Published markers (41):
- LOC_Os01g09540: -; PCMDB
- LOC_Os01g13690: -; PCMDB
- LOC_Os01g15810: -; PCMDB
- LOC_Os01g16890: -; PCMDB
- LOC_Os01g48770: -; PCMDB
- LOC_Os01g62370: -; PCMDB
- LOC_Os01g65880: -; PCMDB
- LOC_Os01g67390: -; PCMDB
- LOC_Os02g11950: -; PCMDB
- LOC_Os02g17620: -; PCMDB
- LOC_Os02g51110: -; PCMDB
- LOC_Os02g54180: -; PCMDB
- LOC_Os02g57720: -; PCMDB
- LOC_Os03g14150: -; PCMDB
- LOC_Os03g15320: -; PCMDB
- LOC_Os03g17220: -; PCMDB
- LOC_Os03g18640: -; PCMDB
- LOC_Os04g38690: -; PCMDB
- LOC_Os04g44240: -; PCMDB
- LOC_Os04g47220: -; PCMDB
- LOC_Os05g03610: -; PCMDB
- LOC_Os05g12630: -; PCMDB
- LOC_Os05g39960: -; PCMDB
- LOC_Os06g12500: -; PCMDB
- LOC_Os06g13560: -; PCMDB
- LOC_Os06g22960: -; PCMDB
- LOC_Os06g43930: -; PCMDB
- LOC_Os07g10440: -; PCMDB
- LOC_Os07g32710: -; PCMDB
- LOC_Os07g34570: -; PCMDB
- LOC_Os07g35480: -; PCMDB
- LOC_Os08g03450: -; PCMDB
- LOC_Os09g02250: -; PCMDB
- LOC_Os09g21370: -; PCMDB
- LOC_Os09g25710: -; PCMDB
- LOC_Os09g36490: -; PCMDB
- LOC_Os10g05069: -; PCMDB
- LOC_Os10g06680: -; PCMDB
- LOC_Os10g36200: -; PCMDB
- LOC_Os10g41490: -; PCMDB
- LOC_Os11g12530: -; PCMDB
